Data on one enzyme class from the literature (BRENDA) (part 1 of 14)
Natural substrates and products in Mycobacterium tuberculosis: acyl-[acyl-carrier protein] + NAD+ -> trans-2,3-dehydroacyl-[acyl-carrier protein] + NADH + H+ [Schroeder 2005a, He 2006, Oliveira 2006b]; trans-2,3-dehydracyl-[acyl-carrier protein] + NADH + H+ -> acyl-[acyl-carrier protein] + NAD+ [Massengo-Tiasse 2009]; an acyl-[acyl-carrier protein] + NAD+ -> a trans-2,3-dehydroacyl-[acyl-carrier protein] + NADH + H+ [Luckner 2010a, Ghattas 2016, Stec 2014]; an acyl-[acyl-carrier protein] + NAD+ <=> a trans-2,3-dehydroacyl-[acyl-carrier protein] + NADH + H+ [Sink 2015]; a trans-2,3-dehydroacyl-[acyl-carrier protein] + NADH + H+ -> an acyl-[acyl-carrier protein] + NAD+ [Chollet 2015, Martinelli 2017]; trans-DELTA2-enolyl-[acyl-carrier protein] + NADH + H+ -> acyl-[acyl-carrier protein] + NAD+ [Prasad 2021]; trans-DELTA2-enolyl-[acyl-carrier protein] + NADH + H+ -> enolyl-[acyl-carrier protein] + NAD+ [Joshi 2017, Rodriguez 2020]; trans-DELTA2-enoyl-[acyl-carrier protein] + NADH + H+ -> enoyl-[acyl-carrier protein] + NAD+ [de Avila 2020]; trans-2-enoyl-[acyl-carrier protein] + NADH -> acyl-[acyl-carrier protein] + NAD+ [Jayaraman 2020, Joshi 2019]
Substrates and products in Mycobacterium tuberculosis: trans-2-decenoyl-CoA + NADH -> decanoyl-CoA + NAD+ [Parikh 1999]; 2-trans-dodecenoyl-CoA + NADH -> dodecanoyl-CoA + NAD+ [Oliveira 2004]; acyl-[acyl-carrier protein] + NAD+ -> trans-2,3-dehydroacyl-[acyl-carrier protein] + NADH + H+ [Lu 2008, Sharma 2008, Bonnac 2007]; crotonyl-CoA + NADH + H+ -> butyryl-CoA + NAD+ [Karioti 2008, Stec 2014]; activity detection using trans-2-dodecenyl-CoA and NADH as substrate and cofactor [Luckner 2010a]; 2-trans-dodecenoyl-CoA + NADH + H+ -> dodecanoyl-CoA + NAD+ [Sink 2015, Martinelli 2017]; trans-2-dodecenoyl-CoA + NADH + H+ -> dodecanoyl-CoA + NAD+ [Parikh 2000, Guardia 2016, Rotta 2015, Molle 2010, Shaw 2017, Joshi 2017, Rodriguez 2020, Dogan 2020a, Joshi 2019]; trans-2-hexadecenoyl-CoA + NADH + H+ -> hexadecanoyl-CoA + NAD+ [Parikh 2000]; trans-2-octenoyl-CoA + NADH + H+ -> octanoyl-CoA + NAD+ [He 2007]; trans-2-decenoyl-CoA + NADH + H+ -> decanoyl-CoA + NAD+ [Nguyen 2001, Pedgaonkar 2014]; trans-2-dodecenoyl-CoA + NADH + H+ -> dodecanoyl-CoA + NAD+ (pre-steady state kinetics and equilibrium data of 2-trans-dodecenoyl-CoA substrate binding to InhA. The results indicate both positive homotropic cooperativity upon substrate binding to InhA, and a bimolecular association process followed by a slow isomerization of the enzyme-substrate binary complex) [Vasconcelos 2010]; octenoyl-CoA + NADH + H+ -> octanoyl-CoA + NAD+ [Voegeli 2018]
Cofactors in Mycobacterium tuberculosis: NADH [Oliveira 2004, Schroeder 2005a, Oliveira 2006a, He 2006, Oliveira 2006b, Kumar 2008, Dias 2007, Karioti 2008, Massengo-Tiasse 2009, Subba Rao 2008a, Stigliani 2008, Kumar 2010, Ghattas 2016, Stec 2014, Sink 2015, Chollet 2015, Martinelli 2017, Nguyen 2001, Guardia 2016, Rotta 2015, Molle 2010, Prasad 2021, Joshi 2017, Rodriguez 2020, de Avila 2020]; NADH [Dogan 2020a, Pflegr 2021, Jayaraman 2020, Joshi 2019, Pinzi 2019, Unissa 2017]; NAD+ [Lu 2008, Sharma 2008, Bonnac 2007, Sink 2015]; NAD+ (binding structure, overview) [Luckner 2010a]; NADH (although very flexible, in the wild-type enzyme/NADH complex, the NADH molecule keeps its extended conformation firmly bound to the binding site of the enzyme) [Schroeder 2005b]; NADH (while NADH binding to wild-type InhA is hyperbolic, the InhA mutants bind the cofactor with positive cooperativity, suggesting that the mutations permit access to a second conformational state of the protein) [Kruh 2007]
Inhibitors (-) in Mycobacterium tuberculosis: Na3[Fe(CN)5(isonicotinic acid hydrazide)]4H2O (time dependent inactivation, rate constant value 327/min) [Oliveira 2004]; isoniazid (INH, isonicotinic acid hydrazide) [Oliveira 2006a]; pentacyano(isoniazid)ferrateII complex (Na3[FeII(CN)5(INH)]*3H2O complex) [Oliveira 2006a]; 1-cyclohexyl-N-(3,5-diphenyl-4-hydroxyl)phenyl-5-oxopyrrolidine-3-carboxamide (best inhibitor of the sreening with an IC50: 62 nanoM) [He 2006]; pyrrolidine carboxamide (IC50: 10.05 microM, chosen as a lead structure for further structure optimization) [He 2006]; isoniazid [Oliveira 2006b, Dias 2007, Massengo-Tiasse 2009, Subba Rao 2008a, Kumar 2010, Sink 2015, Chollet 2015, Martinelli 2017, Parikh 2000, Subba Rao 2008b, Prasad 2021, Joshi 2017, Dogan 2020a, Dogan 2020b, Pflegr 2021, Jayaraman 2020, Unissa 2017]; (2E)-3-(6-aminopyridin-3-yl)-N-methyl-N-[(1-methyl-1H-indol-2-yl)methyl]prop-2-enamide [Lu 2008]; (2E)-N-(1H-indol-3-ylmethyl)-N-methyl-3-(7-oxo-5,6,7,8-tetrahydro-1,8-naphthyridin-3-yl)prop-2-enamide [Lu 2008]; (2E)-N-methyl-N-[(3-methyl-1-benzofuran-2-yl)methyl]-3-(7-oxo-5,6,7,8-tetrahydro-1,8-naphthyridin-3-yl)prop-2-enamide [Lu 2008]; (2S,3R)-2-(3,4-dihydroxyphenyl)-5,7-dihydroxy-3,4-dihydro-2H-chromen-3-yl 3,4,5-trihydroxybenzoate [Lu 2008]; (2S,3R)-5,7-dihydroxy-2-(3,4,5-trihydroxyphenyl)-3,4-dihydro-2H-chromen-3-yl 3,4,5-trihydroxybenzoate [Lu 2008]; (3aR,4S,6aR)-3,3a,4,6a-tetrahydro-2H-cyclopenta[b]furan-4,5-diyldimethanol [Lu 2008]; 1-(3-amino-2-methylbenzyl)-4-(2-thiophen-2-ylethoxy)pyridin-2(1H)-one [Lu 2008]; 1-(cyclohexylmethyl)-3-(2,6-dichlorobenzyl)-2-methylpyridin-4(1H)-one [Lu 2008]; 1-cyclohexyl-N-(2'-hydroxy-1,1':3',1''-terphenyl-5'-yl)-5-oxopyrrolidine-3-carboxamide [Lu 2008]; 2-[4-(2,4-dinitrophenyl)-1H-pyrazol-1-yl]-4-(trifluoromethyl)pyrimidine [Lu 2008]; 4-[2-[(3-cyano-4,6-dithiophen-2-ylpyridin-2-yl)sulfanyl]ethyl]benzoic acid [Lu 2008]; 5-[[4-(9H-fluoren-9-yl)piperazin-1-yl]carbonyl]-1H-indole [Lu 2008, Kumar 2010]; epigallocatechin gallate [Sharma 2008]; triclosan [Sharma 2008, Massengo-Tiasse 2009, Ghattas 2016, Sink 2015, Owono Owono 2015, Prasad 2021]; 4-phenoxybenzamide adenine dinucleotide (NAD analogue which mimics isoniazid-NAD adduct) [Bonnac 2007]; 5-[3,4-dihydroxy-5-(hydroxymethyl)tetrahydrofuran-2-yl]-2-phenoxybenzamide (25% inhibition at 0.7 mM) [Bonnac 2007]; [5-(3-carbamoyl-4-phenoxyphenyl)-3,4-dihydroxytetrahydrofuran-2-yl]methyl dihydrogen phosphate (12% inhibition at 0.1 mM) [Bonnac 2007]
Inhibitors (-) in Mycobacterium tuberculosis: 1-bicyclo[2.2.1]hept-2-yl-N-biphenyl-3-yl-5-oxopyrrolidine-3-carboxamide [Kumar 2008]; 1-cycloheptyl-N-(2'-hydroxy-1,1':3',1''-terphenyl-4'-yl)-5-oxopyrrolidine-3-carboxamide [Kumar 2008]; 1-cyclohexyl-4-(2,3-dihydro-1H-indol-1-ylcarbonyl)pyrrolidin-2-one [Kumar 2008]; 1-cyclohexyl-4-([4-[(4-fluorophenyl)(phenyl)methyl]piperazin-1-yl]carbonyl)pyrrolidin-2-one [Kumar 2008]; 1-cyclohexyl-4-([4-[(4-methylphenyl)(phenyl)methyl]piperazin-1-yl]carbonyl)pyrrolidin-2-one [Kumar 2008]; 1-cyclohexyl-5-oxo-N-phenylpyrrolidine-3-carboxamide [Kumar 2008]; 1-cyclohexyl-5-oxo-N-[3-(trifluoromethyl)phenyl]pyrrolidine-3-carboxamide [Kumar 2008]; 1-cyclohexyl-N-(2,4-dichlorophenyl)-5-oxopyrrolidine-3-carboxamide [Kumar 2008]; 1-cyclohexyl-N-(2,5-dichlorophenyl)-5-oxopyrrolidine-3-carboxamide [Kumar 2008]; 1-cyclohexyl-N-(2,5-dimethylphenyl)-5-oxopyrrolidine-3-carboxamide [Kumar 2008]; 1-cyclohexyl-N-(2-methyl-4-nitrophenyl)-5-oxopyrrolidine-3-carboxamide [Kumar 2008]; 1-cyclohexyl-N-(3,5-dichlorophenyl)-5-oxopyrrolidine-3-carboxamide [Kumar 2008]; 1-cyclohexyl-N-(3,5-difluorophenyl)-5-oxopyrrolidine-3-carboxamide [Kumar 2008]; 1-cyclohexyl-N-(3,5-dimethylphenyl)-5-oxopyrrolidine-3-carboxamide [Kumar 2008]; 1-cyclohexyl-N-(3-methylphenyl)-5-oxopyrrolidine-3-carboxamide [Kumar 2008]; 1-cyclohexyl-N-(3-nitrophenyl)-5-oxopyrrolidine-3-carboxamide [Kumar 2008]; 1-cyclohexyl-N-(4-iodophenyl)-5-oxopyrrolidine-3-carboxamide [Kumar 2008]; 1-cyclohexyl-N-(9-ethyl-9H-carbazol-2-yl)-5-oxopyrrolidine-3-carboxamide [Kumar 2008]; 1-cyclohexyl-N-9H-fluoren-4-yl-5-oxopyrrolidine-3-carboxamide [Kumar 2008]; 1-cyclohexyl-N-[(2'-hydroxy-1,1':3',1''-terphenyl-5'-yl)methyl]-5-oxopyrrolidine-3-carboxamide [Kumar 2008]; 1-cyclohexyl-N-[3-(1-methylethyl)phenyl]-5-oxopyrrolidine-3-carboxamide [Kumar 2008]; 1-cyclohexyl-N-[3-methoxy-5-(trifluoromethyl)phenyl]-5-oxopyrrolidine-3-carboxamide [Kumar 2008]; 1-cyclooctyl-N-(2'-hydroxy-1,1':3',1''-terphenyl-4'-yl)-5-oxopyrrolidine-3-carboxamide [Kumar 2008]; 4-([4-[(4-chlorophenyl)(phenyl)methyl]piperazin-1-yl]carbonyl)-1-cyclohexylpyrrolidin-2-one [Kumar 2008]; 4-([4-[bis(4-fluorophenyl)methyl]piperazin-1-yl]carbonyl)-1-cyclohexylpyrrolidin-2-one [Kumar 2008]; methyl 2-[[(1-cyclohexyl-5-oxopyrrolidin-3-yl)carbonyl]amino]benzoate [Kumar 2008]; N-(3-benzylphenyl)-1-cyclohexyl-5-oxopyrrolidine-3-carboxamide [Kumar 2008]; N-(3-bromophenyl)-1-(4-fluorophenyl)-5-oxopyrrolidine-3-carboxamide [Kumar 2008]; N-(3-bromophenyl)-1-cyclohexyl-5-oxopyrrolidine-3-carboxamide [Kumar 2008]
Inhibitors (-) in Mycobacterium tuberculosis: N-(3-bromophenyl)-5-oxo-1-phenylpyrrolidine-3-carboxamide [Kumar 2008]; N-(3-chloro-2-methylphenyl)-1-cyclohexyl-5-oxopyrrolidine-3-carboxamide [Kumar 2008]; N-(3-chloro-4-fluorophenyl)-1-cyclohexyl-5-oxopyrrolidine-3-carboxamide [Kumar 2008]; N-(3-chlorophenyl)-1-cyclohexyl-5-oxopyrrolidine-3-carboxamide [Kumar 2008]; N-(3-chlorophenyl)-5-oxo-1-phenylpyrrolidine-3-carboxamide [Kumar 2008]; N-(4-acetylphenyl)-1-cyclohexyl-5-oxopyrrolidine-3-carboxamide [Kumar 2008]; N-(4-bromo-3-methylphenyl)-1-cyclohexyl-5-oxopyrrolidine-3-carboxamide [Kumar 2008]; N-(4-bromophenyl)-1-cyclohexyl-5-oxopyrrolidine-3-carboxamide [Kumar 2008]; N-(5-chloro-2-methoxyphenyl)-1-cyclohexyl-5-oxopyrrolidine-3-carboxamide [Kumar 2008]; N-(5-chloro-2-methylphenyl)-1-cyclohexyl-5-oxopyrrolidine-3-carboxamide [Kumar 2008]; N-(anthracen-9-ylmethyl)-1-bicyclo[2.2.1]hept-2-yl-N-methyl-5-oxopyrrolidine-3-carboxamide [Kumar 2008]; N-(anthracen-9-ylmethyl)-1-cycloheptyl-N-methyl-5-oxopyrrolidine-3-carboxamide [Kumar 2008]; N-(anthracen-9-ylmethyl)-1-cyclohexyl-N-methyl-5-oxopyrrolidine-3-carboxamide [Kumar 2008]; N-(anthracen-9-ylmethyl)-1-cyclooctyl-N-methyl-5-oxopyrrolidine-3-carboxamide [Kumar 2008]; N-biphenyl-3-yl-1-cyclohexyl-5-oxopyrrolidine-3-carboxamide [Kumar 2008]; N-[3,5-bis(trifluoromethyl)phenyl]-1-cyclohexyl-5-oxopyrrolidine-3-carboxamide [Kumar 2008]; N-[3-bromo-5-(trifluoromethyl)phenyl]-1-cyclohexyl-5-oxopyrrolidine-3-carboxamide [Kumar 2008]; N-[4-(benzyloxy)phenyl]-1-cyclohexyl-5-oxopyrrolidine-3-carboxamide [Kumar 2008]; anthecotulide [Karioti 2008]; not inhibited by 4-hydroxyanthecotulide and 4-acetoxyanthecotulide [Karioti 2008]; diazaborine [Massengo-Tiasse 2009]; WYW (tripeptide inhibitor, identified using a structure-based approach) [Subba Rao 2008a]; isoniazid (inhibition involves a covalent attachment of the activated form of the drug to the nicotinamide ring of NADH) [Stigliani 2008]; 1-(3-chlorocyclohexyl)-4-[(2-fluorophenyl)carbonyl]piperazine [Kumar 2010]; 1-(3-chlorocyclohexyl)-4-[(3,4-dichlorophenyl)carbonyl]piperazine [Kumar 2010]; 1-(3-chlorocyclohexyl)-4-[(3,4-dimethylphenyl)carbonyl]piperazine [Kumar 2010]; 1-(3-chlorocyclohexyl)-4-[(3-chlorophenyl)carbonyl]piperazine [Kumar 2010]; 1-(3-chlorocyclohexyl)-4-[(3-methylphenyl)carbonyl]piperazine [Kumar 2010]; 1-(3-chlorocyclohexyl)-4-[(4-fluorophenyl)carbonyl]piperazine [Kumar 2010]; 1-(3-chlorocyclohexyl)-4-[(4-methylphenyl)carbonyl]piperazine [Kumar 2010]; 1-(9H-fluoren-9-yl)-4-(phenylcarbonyl)piperazine [Kumar 2010]
Inhibitors (-) in Mycobacterium tuberculosis: 1-(9H-fluoren-9-yl)-4-[(4-methylphenyl)carbonyl]piperazine [Kumar 2010]; 1-(cyclohexylmethyl)-4-(phenylcarbonyl)piperazine [Kumar 2010]; 1-cyclohexyl-4-(phenylcarbonyl)piperazine [Kumar 2010]; 1-cyclohexyl-4-[(3,4-dichlorophenyl)carbonyl]piperazine [Kumar 2010]; 1-cyclohexyl-4-[(4-methylphenyl)carbonyl]piperazine [Kumar 2010]; 1-[(3,4-dimethylphenyl)carbonyl]-4-[3-(trifluoromethyl)cyclohexyl]piperazine [Kumar 2010]; 1-[(3-chlorophenyl)carbonyl]-4-(cyclohexylmethyl)piperidine [Kumar 2010]; 1-[(3-methylphenyl)carbonyl]-4-(4-nitrocyclohexyl)piperazine [Kumar 2010]; 1-[(4-methylphenyl)carbonyl]-4-[3-(trifluoromethyl)cyclohexyl]piperazine [Kumar 2010]; 1-[9-[4-(1H-indol-5-ylcarbonyl)piperazin-1-yl]-9H-fluoren-1-yl]ethanone [Kumar 2010]; 1-[bis(4-fluorophenyl)methyl]-4-(phenylcarbonyl)piperazine [Kumar 2010]; 1-[bis(4-fluorophenyl)methyl]-4-[(4-methylphenyl)carbonyl]piperazine [Kumar 2010]; 4-(cyclohexylmethyl)-1-[(2-fluorophenyl)carbonyl]piperidine [Kumar 2010]; 4-(cyclohexylmethyl)-1-[(3-methylphenyl)carbonyl]piperidine [Kumar 2010]; 4-(cyclohexylmethyl)-1-[(4-methylphenyl)carbonyl]piperidine [Kumar 2010]; 5-([4-[bis(4-fluorophenyl)methyl]piperazin-1-yl]carbonyl)-1H-indole [Kumar 2010]; 5-[[4-(2,4,7-trichloro-9H-fluoren-9-yl)piperazin-1-yl]carbonyl]-1H-indole [Kumar 2010]; 5-[[4-(2,7-dibromo-9H-fluoren-9-yl)piperazin-1-yl]carbonyl]-1H-indole [Kumar 2010]; 5-[[4-(2,7-diiodo-9H-fluoren-9-yl)piperazin-1-yl]carbonyl]-1H-indole [Kumar 2010]; 5-[[4-(2-methoxy-9H-fluoren-9-yl)piperazin-1-yl]carbonyl]-1H-indole [Kumar 2010]; 5-[[4-(2-nitro-9H-fluoren-9-yl)piperazin-1-yl]carbonyl]-1H-indole [Kumar 2010]; 5-[[4-(3-nitro-9H-fluoren-9-yl)piperazin-1-yl]carbonyl]-1H-indole [Kumar 2010]; 5-[[4-(4-methoxy-9H-fluoren-9-yl)piperazin-1-yl]carbonyl]-1H-indole [Kumar 2010]; 9-[4-(1H-indol-5-ylcarbonyl)piperazin-1-yl]-N,N-dimethyl-9H-fluoren-2-amine [Kumar 2010]; Genz10850 [Kumar 2010]; N-[9-[4-(1H-indol-5-ylcarbonyl)piperazin-1-yl]-9H-fluoren-2-yl]benzamide [Kumar 2010]; N-[9-[4-(1H-indol-5-ylcarbonyl)piperazin-1-yl]-9H-fluoren-2-yl]butanamide [Kumar 2010]; N-[9-[4-(1H-indol-5-ylcarbonyl)piperazin-1-yl]-9H-fluoren-2-yl]formamide [Kumar 2010]; [9-[4-(1H-indol-5-ylcarbonyl)piperazin-1-yl]-9H-fluoren-2-yl]carbamic acid [Kumar 2010]; 2-(o-tolyloxy)-5-hexylphenol (i.e. PT70, a slow, tight binding inhibitor of InhA. PT70 binds preferentially to the InhA-NAD+ complex, binding structure, overview. It has a residence time of 24 min on the target, which is 14000times longer than that of the rapid reversible inhibitor from which it is derived. The slow onset inhibition is coupled to ordering of an active site loop, which leads to the closure of the substrate-binding pocke) [Luckner 2010a]
Inhibitors (-) in Mycobacterium tuberculosis: (RS)-1-hydroxy-1-[3-(octadecyloxy)-phenyl]-1,2-dihydro-3H-pyrrolo[3,4-c]pyridin-3-one (28% inhibition at 0.03 mM, IC50 for growth of Mycobacterium tuberculosis is 0.012 mM) [Deraeve 2011]; (RS)-1-[3-(dodecylsulfanyl)phenyl]-1-hydroxy-1,2-dihydro-3H-pyrrolo[3,4-c]pyridin-3-one (15% inhibition at 0.03 mM, IC50 for growth of Mycobacterium tuberculosis is 0.0065 mM) [Deraeve 2011]; triclosan (37% inhibition at 0.03 mM) [Deraeve 2011]; panosialin A (acylbenzenediol sulfate metabolites from Streptomyces sp. AN1761, potently inhibits bacterial enoyl-ACP reductases of Staphylococcus aureus, Streptococcus pneumoniae, and Mycobacterium tuberculosis) [Kwon 2013]; panosialin B (acylbenzenediol sulfate metabolites from Streptomyces sp. AN1761, potently inhibits bacterial enoyl-ACP reductases of Staphylococcus aureus, Streptococcus pneumoniae, and Mycobacterium tuberculosis) [Kwon 2013]; panosialin wA (acylbenzenediol sulfate metabolites from Streptomyces sp. AN1761, potently inhibits bacterial enoyl-ACP reductases of Staphylococcus aureus, Streptococcus pneumoniae, and Mycobacterium tuberculosis) [Kwon 2013]; panosialin wB (acylbenzenediol sulfate metabolites from Streptomyces sp. AN1761, potently inhibits bacterial enoyl-ACP reductases of Staphylococcus aureus, Streptococcus pneumoniae, and Mycobacterium tuberculosis) [Kwon 2013]; pentacyano(isoniazid)ferrate(II) (inhibits both wild-type and isoniazid-resistant I21V mutants of InhA. Inactivation does not require activation by KatG. Compound strongly interacts with InhA, the interactions lead to macromolecular instabilities reflected in the long time necessary for simulation convergence. The instabilities are mainly due to perturbation of the substrate binding loop, particularly the partial denaturation of helices alpha6 and alpha7. The association of the inhibitor with enzyme is very strong in the first 20.0 ns, but becomes very week at the end of the moleculár dynamics simulation) [da Costa 2012]; 1-[4-(2,4-dichlorophenoxy)-3-hydroxyphenyl]-2-phenylethan-1-one [Stec 2014]; 1-[4-(2,4-dichlorophenoxy)-3-hydroxyphenyl]propan-1-one [Stec 2014]; 2-(2,4-dichlorophenoxy)-5-(hexylamino)phenol (73% inhibition at 1 mM) [Stec 2014]; 2-(2,4-dichlorophenoxy)-5-[(1H-1,2,3-triazol-1-yl)methyl]phenol (97% inhibition at 1 mM) [Stec 2014]; 2-(2,4-dichlorophenoxy)-5-[5-(trimethylsilyl)-1,2-oxazol-3-yl]phenol (complete inhibition at 1 mM) [Stec 2014]; 2-{4-[(4-benzyl-1H-1,2,3-triazol-1-yl)methyl]-2-chlorophenoxy}-5-chlorophenol [Stec 2014]

Enzyme: EC 1.3.1.9: enoyl-[acyl-carrier-protein] reductase (NADH).
Synonyms: 2-trans enoyl-acyl carrier protein reductase, 2-trans-enoyl-ACP (CoA) reductase, 2-trans-enoyl-ACP(CoA) reductase, BaENR, BMA0885, bsFabI, cold-shock induced protein 15, CSI15, EACP reductase, enoyl (acyl carrier protein) reductase, enoyl ACP reductase, enoyl acyl carrier protein reductase, enoyl reductase, enoyl-ACP reductase, enoyl-ACP reductase I, enoyl-ACP reductase III, enoyl-ACP(CoA) reductase, enoyl-acyl carrier protein, enoyl-acyl carrier protein reductase, enoyl-acyl carrier protein reductase I, enoyl-reductase, enoyl-[acyl-carrier-protein] reductase, ENR, FabI, FabI-1, FabI-related enoyl-ACP reductase, FabI1, FabK, Fabl1, Fabl2, FabV, FTT_0782, InhA, More, MtENR, NAD-dependent enoyl-ACP reductase, NADH-dependent enoyl reductase, NADH-dependent enoyl-ACP reductase, NADH-dependent enoyl-acyl carrier protein reductase, NADH-enoyl acyl carrier protein reductase, NADH-ENR, NADH-specific enoyl-ACP reductase, PA2950, pfENR, reductase, enoyl-[acyl carrier protein], trans-enoyl-[acyl-carrier-protein] reductase, VEG241, vegetative protein 241, VF_0888, YP_4011
KEGG pathways: Biosynthesis of secondary metabolites; Butanoate metabolism; Fatty acid biosynthesis; Lysine degradation; Microbial metabolism in diverse environments
MetaCyc pathways: (5Z)-dodecenoate biosynthesis I; (5Z)-dodecenoate biosynthesis II; 8-amino-7-oxononanoate biosynthesis I; 8-amino-7-oxononanoate biosynthesis IV; anteiso-branched-chain fatty acid biosynthesis; cis-vaccenate biosynthesis; even iso-branched-chain fatty acid biosynthesis; fatty acid elongation -- saturated; gondoate biosynthesis (anaerobic); mycolate biosynthesis; octanoyl-[acyl-carrier protein] biosynthesis (mitochondria, yeast); odd iso-branched-chain fatty acid biosynthesis; oleate biosynthesis IV (anaerobic); palmitate biosynthesis II (type II fatty acid synthase); palmitate biosynthesis III; palmitoleate biosynthesis I (from (5Z)-dodec-5-enoate); pyruvate fermentation to butanol II (engineered); pyruvate fermentation to hexanol (engineered); stearate biosynthesis II (bacteria and plants); streptorubin B biosynthesis; tetradecanoate biosynthesis (mitochondria)
BRENDA pathways: lipid metabolism; palmitate biosynthesis
Protein in Mycobacterium tuberculosis: studied in [Basso 1998, Oliveira 2004, Schroeder 2005a, Oliveira 2006a, Oliveira 2006b, Lu 2008, Sharma 2008, Karioti 2008, Massengo-Tiasse 2009, Deraeve 2011, Kwon 2013, da Costa 2012, Stec 2014, Sink 2015, Owono Owono 2015, Martinelli 2017, Nguyen 2001, Vasconcelos 2010, Gurvitz 2010, Shaw 2017, Dogan 2020a, Pflegr 2021, Unissa 2017]; inhA (P9WGR1) [Parikh 1999, He 2006, Bonnac 2007, Kumar 2008, Dias 2007, Subba Rao 2008a, Stigliani 2008, Kumar 2010, Luckner 2010a, Ghattas 2016, Chollet 2015, Parikh 2000, He 2007, Schroeder 2005b, Subba Rao 2008b, Guardia 2016, Pedgaonkar 2014, Rotta 2015, Luckner 2010b, Da Costa 2012, Xia 2018, Molle 2010, Kruh 2007, Voegeli 2018, Mahfuz 2020]; inhA (P9WGR1) [Lone 2017, Prasad 2021, Joshi 2017, Rodriguez 2020, de Avila 2020, Dogan 2020b, Jayaraman 2020, Joshi 2019, Pinzi 2019]

References:
[Basso 1998] Basso, L.A.; Zheng, R.; Musser, J.M.; Jacobs, W.R., Jr.; Blanchard, J.S. Mechanisms of isoniazid resistance in Mycobacterium tuberculosis: enzymic characterization of enoyl reductase mutants identified in isoniazid-resistant clinical isolates (1998), J. Infect. Dis., 178, 769-775.
[Parikh 1999] Parikh, S.; Moynihan, D.P.; Xiao, G.; Tonge, P.J. Roles of tyrosine 158 and lysine 165 in the catalytic mechanism of InhA, the enoyl-ACP reductase from Mycobacterium tuberculosis (1999), Biochemistry, 38, 13623-13634.
[Oliveira 2004] Oliveira, J.S.; Sousa, E.H.; Basso, L.A.; Palaci, M.; Dietze, R.; Santos, D.S.; Moreira, I.S. An inorganic iron complex that inhibits wild-type and an isoniazid-resistant mutant 2-trans-enoyl-ACP (CoA) reductase from Mycobacterium tuberculosis (2004), Chem. Commun. (Camb.), 2004, 312-313.
[Schroeder 2005a] Schroeder, E.K.; Basso, L.A.; Santos, D.S.; de Souza, O.N. Molecular dynamics simulation studies of the wild-type, I21V, and I16T mutants of isoniazid-resistant Mycobacterium tuberculosis enoyl reductase (InhA) in complex with NADH: toward the understanding of NADH-InhA different affinities (2005), Biophys. J., 89, 876-884.
[Oliveira 2006a] Oliveira, J.S.; de Sousa, E.H.; de Souza, O.N.; Moreira, I.S.; Santos, D.S.; Basso, L.A. Slow-onset inhibition of 2-trans-enoyl-ACP (CoA) reductase from Mycobacterium tuberculosis by an inorganic complex (2006), Curr. Pharm. Des., 12, 2409-2424.
[He 2006] He, X.; Alian, A.; Stroud, R.; Ortiz de Montellano, P.R. Pyrrolidine carboxamides as a novel class of inhibitors of enoyl acyl carrier protein reductase from Mycobacterium tuberculosis (2006), J. Med. Chem., 49, 6308-6323.
[Oliveira 2006b] Oliveira, J.S.; Pereira, J.H.; Canduri, F.; Rodrigues, N.C.; de Souza, O.N.; de Azevedo, W.F.; Basso, L.A.; Santos, D.S. Crystallographic and pre-steady-state kinetics studies on binding of NADH to wild-type and isoniazid-resistant enoyl-ACP(CoA) reductase enzymes from Mycobacterium tuberculosis (2006), J. Mol. Biol., 359, 646-666.
[Lu 2008] Lu, H.; Tonge, P.J. Inhibitors of FabI, an enzyme drug target in the bacterial fatty acid biosynthesis pathway (2008), Acc. Chem. Res., 41, 11-20.
[Sharma 2008] Sharma, S.K.; Kumar, G.; Kapoor, M.; Surolia, A. Combined effect of epigallocatechin gallate and triclosan on enoyl-ACP reductase of Mycobacterium tuberculosis (2008), Biochem. Biophys. Res. Commun., 368, 12-17.
[Bonnac 2007] Bonnac, L.; Gao, G.Y.; Chen, L.; Felczak, K.; Bennett, E.M.; Xu, H.; Kim, T.; Liu, N.; Oh, H.; Tonge, P.J.; Pankiewicz, K.W. Synthesis of 4-phenoxybenzamide adenine dinucleotide as NAD analogue with inhibitory activity against enoyl-ACP reductase (InhA) of Mycobacterium tuberculosis (2007), Bioorg. Med. Chem. Lett., 17, 4588-4591.
[Kumar 2008] Kumar, A.; Siddiqi, M.I. CoMFA based de novo design of pyrrolidine carboxamides as inhibitors of enoyl acyl carrier protein reductase from Mycobacterium tuberculosis (2008), J. Mol. Model., 14, 923-935.
[Dias 2007] Dias, M.V.; Vasconcelos, I.B.; Prado, A.M.; Fadel, V.; Basso, L.A.; de Azevedo, W.F.; Santos, D.S. Crystallographic studies on the binding of isonicotinyl-NAD adduct to wild-type and isoniazid resistant 2-trans-enoyl-ACP (CoA) reductase from Mycobacterium tuberculosis (2007), J. Struct. Biol., 159, 369-380.
[Karioti 2008] Karioti, A.; Skaltsa, H.; Zhang, X.; Tonge, P.J.; Perozzo, R.; Kaiser, M.; Franzblau, S.G.; Tasdemir, D. Inhibiting enoyl-ACP reductase (FabI) across pathogenic microorganisms by linear sesquiterpene lactones from Anthemis auriculata (2008), Phytomedicine, 15, 1125-1129.
[Massengo-Tiasse 2009] Massengo-Tiasse, R.P.; Cronan, J.E. Diversity in enoyl-acyl carrier protein reductases (2009), Cell. Mol. Life Sci., 66, 1507-1517.
[Subba Rao 2008a] Subba Rao, G.; Vijayakrishnan, R.; Kumar, M. Structure-based design of a novel class of potent inhibitors of InhA, the enoyl acyl carrier protein reductase from Mycobacterium tuberculosis: a computer modelling approach (2008), Chem. Biol. Drug Des., 72, 444-449.
[Stigliani 2008] Stigliani, J.L.; Arnaud, P.; Delaine, T.; Bernardes-Genisson, V.; Meunier, B.; Bernadou, J. Binding of the tautomeric forms of isoniazid-NAD adducts to the active site of the Mycobacterium tuberculosis enoyl-ACP reductase (InhA): a theoretical approach (2008), J. Mol. Graph. Model., 27, 536-545.
[Kumar 2010] Kumar, A.; Siddiqi, M.I. Receptor based 3D-QSAR to identify putative binders of Mycobacterium tuberculosis enoyl acyl carrier protein reductase (2010), J. Mol. Model., 16, 877-893.
[Luckner 2010a] Luckner, S.R.; Liu, N.; am Ende, C.W.; Tonge, P.J.; Kisker, C. A slow, tight binding inhibitor of InhA, the enoyl-acyl carrier protein reductase from Mycobacterium tuberculosis (2010), J. Biol. Chem., 285, 14330-14337.
[Deraeve 2011] Deraeve, C.; Dorobantu, I.M.; Rebbah, F.; Le Quemener, F.; Constant, P.; Quemard, A.; Bernardes-Genisson, V.; Bernadou, J.; Pratviel, G. Chemical synthesis, biological evaluation and structure-activity relationship analysis of azaisoindolinones, a novel class of direct enoyl-ACP reductase inhibitors as potential antimycobacterial agents (2011), Bioorg. Med. Chem., 19, 6225-6232.
[Kwon 2013] Kwon, Y.J.; Sohn, M.J.; Oh, T.; Cho, S.N.; Kim, C.J.; Kim, W.G. Panosialins, inhibitors of enoyl-ACP reductase from Streptomyces sp. AN1761 (2013), J. Microbiol. Biotechnol., 23, 184-188.
[da Costa 2012] da Costa, A.L.; Pauli, I.; Dorn, M.; Schroeder, E.K.; Zhan, C.G.; de Souza, O.N. Conformational changes in 2-trans-enoyl-ACP (CoA) reductase (InhA) from M. tuberculosis induced by an inorganic complex: a molecular dynamics simulation study (2012), J. Mol. Model., 18, 1779-1790.
[Ghattas 2016] Ghattas, M.A.; Mansour, R.A.; Atatreh, N.; Bryce, R.A. Analysis of enoyl-acyl carrier protein reductase structure and interactions yields an efficient virtual screening approach and suggests a potential allosteric site (2016), Chem. Biol. Drug Des., 87, 131-142.
[Stec 2014] Stec, J.; Vilcheze, C.; Lun, S.; Perryman, A.L.; Wang, X.; Freundlich, J.S.; Bishai, W.; Jacobs, W.R.; Kozikowski, A.P. Biological evaluation of potent triclosan-derived inhibitors of the enoyl-acyl carrier protein reductase InhA in drug-sensitive and drug-resistant strains of Mycobacterium tuberculosis (2014), ChemMedChem, 9, 2528-2537.
[Sink 2015] Sink, R.; Sosic, I.; Zivec, M.; Fernandez-Menendez, R.; Turk, S.; Pajk, S.; Alvarez-Gomez, D.; Lopez-Roman, E.M.; Gonzales-Cortez, C.; Rullas-Triconado, J.; Angulo-Barturen, I.; Barros, D.; Ballell-Pages, L.; Young, R.J.; Encinas, L.; Gobec, S. Design, synthesis, and evaluation of new thiadiazole-based direct inhibitors of enoyl acyl carrier protein reductase (InhA) for the treatment of tuberculosis (2015), J. Med. Chem., 58, 613-624.
[Chollet 2015] Chollet, A.; Mourey, L.; Lherbet, C.; Delbot, A.; Julien, S.; Baltas, M.; Bernadou, J.; Pratviel, G.; Maveyraud, L.; Bernardes-Genisson, V. Crystal structure of the enoyl-ACP reductase of Mycobacterium tuberculosis (InhA) in the apo-form and in complex with the active metabolite of isoniazid pre-formed by a biomimetic approach (2015), J. Struct. Biol., 190, 328-337.
[Owono Owono 2015] Owono Owono, L.C.; Ntie-Kang, F.; Keita, M.; Megnassan, E.; Frecer, V.; Miertus, S. Virtually designed triclosan-based inhibitors of enoyl-acyl carrier protein reductase of Mycobacterium tuberculosis and of Plasmodium falciparum (2015), Mol. Inform., 34, 292-307.
[Martinelli 2017] Martinelli, L.K.B.; Rotta, M.; Villela, A.D.; Rodrigues-Junior, V.S.; Abbadi, B.L.; Trindade, R.V.; Petersen, G.O.; Danesi, G.M.; Nery, L.R.; Pauli, I.; Campos, M.M.; Bonan, C.D.; de Souza, O.N.; Basso, L.A.; Santos, D.S. Functional, thermodynamics, structural and biological studies of in silico-identified inhibitors of Mycobacterium tuberculosis enoyl-ACP(CoA) reductase enzyme (2017), Sci. Rep., 7, 46696.
[Parikh 2000] Parikh, S.; Xiao, G.; Tonge, P. Inhibition of InhA, the enoyl reductase from Mycobacterium tuberculosis, by triclosan and isoniazid (2000), Biochemistry, 39, 7645-7650 .
[He 2007] He, X.; Alian, A.; Ortiz de Montellano, P. Inhibition of the Mycobacterium tuberculosis enoyl acyl carrier protein reductase InhA by arylamides (2007), Bioorg. Med. Chem., 15, 6649-6658 .
[Schroeder 2005b] Schroeder, E.; Basso, L.; Santos, D.; De Souza, O. Molecular dynamics simulation studies of the wild-type, I21V, and I16T mutants of isoniazid-resistant Mycobacterium tuberculosis enoyl reductase (InhA) in complex with NADH Toward the understanding of NADH-InhA different affinities (2005), Biophys. J., 89, 876-884 .
[Subba Rao 2008b] Subba Rao, G.; Vijayakrishnan, R.; Kumar, M. Structure-based design of a novel class of potent inhibitors of InhA, the enoyl acyl carrier protein reductase from Mycobacterium tuberculosis A computer modelling approach (2008), Chem. Biol. Drug Des., 72, 444-449 .
[Nguyen 2001] Nguyen, M.; Quemard, A.; Marrakchi, H.; Bernadou, J.; Meunier, B. The nonenzymatic activation of isoniazid by MnIII-pyrophosphate in the presence of NADH produces the inhibition of the enoyl-ACP reductase InhA from Mycobacterium tuberculosis (2001), Chemistry, 4, 35-40 .
[Guardia 2016] Guardia, A.; Gulten, G.; Fernandez, R.; Gomez, J.; Wang, F.; Convery, M.; Blanco, D.; Martinez, M.; Perez-Herran, E.; Alonso, M.; Ortega, F.; Rullas, J.; Calvo, D.; Mata, L.; Young, R.; Sacchettini, J.; Mendoza-Losana, A.; Remuinan, M. N-Benzyl-4-((heteroaryl)methyl)benzamides a new class of direct NADH-dependent 2-trans enoyl-acyl carrier protein reductase (InhA) inhibitors with antitubercular activity (2016), ChemMedChem, 11, 687-701 .
[Pedgaonkar 2014] Pedgaonkar, G.; Sridevi, J.; Jeankumar, V.; Saxena, S.; Devi, P.; Renuka, J.; Yogeeswari, P.; Sriram, D. Development of 2-(4-oxoquinazolin-3(4H)-yl)acetamide derivatives as novel enoyl-acyl carrier protein reductase (InhA) inhibitors for the treatment of tuberculosis (2014), Eur. J. Med. Chem., 86, 613-627 .
[Rotta 2015] Rotta, M.; Pissinate, K.; Villela, A.; Back, D.; Timmers, L.; Bachega, J.; De Souza, O.; Santos, D.; Basso, L.; Machado, P. Piperazine derivatives Synthesis, inhibition of the Mycobacterium tuberculosis enoyl-acyl carrier protein reductase and SAR studies (2015), Eur. J. Med. Chem., 90, 436-447 .
[Luckner 2010b] Luckner, S.; Liu, N.; Am Ende, C.; Tonge, P.; Kisker, C. A slow, tight binding inhibitor of InhA, the enoyl-acyl carrier protein reductase from Mycobacterium tuberculosis (2010), J. Biol. Chem., 285, 14330-14337 .
[Vasconcelos 2010] Vasconcelos, I.; Basso, L.; Santos, D. Kinetic and equilibrium mechanisms of substrate binding to Mycobacterium tuberculosis enoyl reductase Implications to function-based antitubercular agent design (2010), J. Braz. Chem. Soc., 21, 1503-1508 .
[Da Costa 2012] Da Costa, A.; Pauli, I.; Dorn, M.; Schroeder, E.; Zhan, C.; De Souza, O. Conformational changes in 2-trans-enoyl-ACP (CoA) reductase (InhA) from M. tuberculosis induced by an inorganic complex A molecular dynamics simulation study (2012), J. Mol. Model., 18, 1779-1790 .
[Gurvitz 2010] Gurvitz, A. Triclosan inhibition of mycobacterial InhA in Saccharomyces cerevisiae Yeast mitochondria as a novel platform for in vivo antimycolate assays (2010), Lett. Appl. Microbiol., 50, 399-405 .
[Xia 2018] Xia, Y.; Zhou, Y.; Carter, D.; McNeil, M.; Choi, W.; Halladay, J.; Berry, P.; Mao, W.; Hernandez, V.; O'Malley, T.; Korkegian, A.; Sunde, B.; Flint, L.; Woolhiser, L.; Scherman, M.; Gruppo, V.; Hastings, C.; Robertson, G.; Ioerger, T.; Sacchettini, J. Discovery of a cofactor-independent inhibitor of Mycobacterium tuberculosis InhA (2018), Life Sci. Alliance, 1, e201800025 .
[Molle 2010] Molle, V.; Gulten, G.; Vilcheze, C.; Veyron-Churlet, R.; Zanella-Cleon, I.; Sacchettini, J.; Jacobs Jr, W.; Kremer, L. Phosphorylation of InhA inhibits mycolic acid biosynthesis and growth of Mycobacterium tuberculosis (2010), Mol. Microbiol., 78, 1591-1605 .
[Kruh 2007] Kruh, N.; Rawat, R.; Ruzsicska, B.; Tonge, P. Probing mechanisms of resistance to the tuberculosis drug isoniazid Conformational changes caused by inhibition of InhA, the enoyl reductase from Mycobacterium tuberculosis (2007), Protein Sci., 16, 1617-1627 .
[Voegeli 2018] Voegeli, B.; Rosenthal, R.G.; Stoffel, G.M.M.; Wagner, T.; Kiefer, P.; Cortina, N.S.; Shima, S.; Erb, T.J. InhA, the enoyl-thioester reductase from Mycobacterium tuberculosis forms a covalent adduct during catalysis (2018), J. Biol. Chem., 293, 17200-17207 .
[Mahfuz 2020] Mahfuz, A.; Stambuk Opazo, F.; Aguilar, L.; Iqbal, M. Carfilzomib as a potential inhibitor of NADH-dependent enoyl-acyl carrier protein reductases of Klebsiella pneumoniae and Mycobacterium tuberculosis as a drug target enzyme insights from molecular docking and molecular dynamics (2020), J. Biomol. Struct. Dyn., 30, 1-17 .
[Lone 2017] Lone, M.Y.; Athar, M.; Gupta, V.K.; Jha, P.C. Identification of Mycobacterium tuberculosis enoyl-acyl carrier protein reductase inhibitors A combined in-silico and in-vitro analysis (2017), J. Mol. Graph. Model., 76, 172-180 .
[Shaw 2017] Shaw, D.J.; Robb, K.; Vetter, B.V.; Tong, M.; Molle, V.; Hunt, N.T.; Hoskisson, P.A. Disruption of key NADH-binding pocket residues of the Mycobacterium tuberculosis InhA affects DD-CoA binding ability (2017), Sci. Rep., 7, 4714 .
[Prasad 2021] Prasad, M.S.; Bhole, R.P.; Khedekar, P.B.; Chikhale, R.V. Mycobacterium enoyl acyl carrier protein reductase (InhA) A key target for antitubercular drug discovery (2021), Bioorg. Chem., 115, 105242 .
[Joshi 2017] Joshi, S.D.; More, U.A.; Dixit, S.R.; Balmi, S.V.; Kulkarni, B.G.; Ullagaddi, G.; Lherbet, C.; Aminabhavi, T.M. Chemical synthesis and in silico molecular modeling of novel pyrrolyl benzohydrazide derivatives Their biological evaluation against enoyl ACP reductase (InhA) and Mycobacterium tuberculosis (2017), Bioorg. Chem., 75, 181-200 .
[Rodriguez 2020] Rodriguez, F.; Saffon, N.; Sammartino, J.; Degiacomi, G.; Pasca, M.; Lherbet, C. First triclosan-based macrocyclic inhibitors of InhA enzyme (2020), Bioorg. Chem., 95, 103498 .
[de Avila 2020] de Avila, M.B.; Bitencourt-Ferreira, G.; de Azevedo, W.F. Structural basis for inhibition of enoyl-[acyl carrier protein] reductase (InhA) from Mycobacterium tuberculosis (2020), Curr. Med. Chem., 27, 745-759 .
[Dogan 2020a] Dogan, H.; Dogan, S.D.; Guenduez, M.G.; Krishna, V.S.; Lherbet, C.; Sriram, D.; Sahin, O.; Saripinar, E. Discovery of hydrazone containing thiadiazoles as Mycobacterium tuberculosis growth and enoyl acyl carrier protein reductase (InhA) inhibitors (2020), Eur. J. Med. Chem., 188, 112035 .
[Dogan 2020b] Dogan, S.D.; Guenduez, M.G.; Dogan, H.; Krishna, V.S.; Lherbet, C.; Sriram, D. Design and synthesis of thiourea-based derivatives as Mycobacterium tuberculosis growth and enoyl acyl carrier protein reductase (InhA) inhibitors (2020), Eur. J. Med. Chem., 199, 112402 .
[Pflegr 2021] Pflegr, V.; Horvath, L.; Stolariova, J.; Pal, A.; Kordulakova, J.; Bosze, S.; Vinsova, J.; Kratky, M. Design and synthesis of 2-(2-isonicotinoylhydrazineylidene)propanamides as InhA inhibitors with high antitubercular activity (2021), Eur. J. Med. Chem., 223, 113668 .
[Jayaraman 2020] Jayaraman, M.; Ramadas, K. An integrated computational investigation to unveil the structural impacts of mutation on the InhA structural gene of Mycobacterium tuberculosis (2020), J. Mol. Graph. Model., 101, 107768 .
[Joshi 2019] Joshi, S.; Kumar, S.; Patil, S.; Vijayakumar, M.; Kulkarni, V.; Nadagouda, M.; Badiger, A.; Lherbet, C.; Aminabhavi, T. Chemical synthesis, molecular modeling and pharmacophore mapping of new pyrrole derivatives as inhibitors of InhA enzyme and Mycobacterium tuberculosis growth (2019), Med. Chem. Res., 28, 1838-1863 .
[Pinzi 2019] Pinzi, L.; Lherbet, C.; Baltas, M.; Pellati, F.; Rastelli, G. In silico repositioning of cannabigerol as a novel inhibitor of the enoyl acyl carrier protein (ACP) reductase (InhA) (2019), Molecules, 24, 2567 .
[Unissa 2017] Unissa, A.; Dusthackeer, V.; Kumar, M.; Nagarajan, P.; Sukumar, S.; Kumari, V.; Lakshmi, A.; Hanna, L. Variants of katG, inhA and nat genes are not associated with mutations in efflux pump genes (mmpL3 and mmpL7) in isoniazid-resistant clinical isolates of Mycobacterium tuberculosis from India (2017), Tuberculosis, 107, 144-148 .